Pathway figure: Suggested anticancer molecular mechanisms of bromelain
Paper: Synergic Role of Dietary Bioactive Compounds in Breast Cancer Chemoprevention and Combination Therapies. Marisabel Mecca, et al. Nutrients. 2024 Jun;16(12). PMC11206589, F2
Candidate Homo sapiens genes, from OCR of the figure and alias matching: CD44, BAX, CDK4, CDK2, CDK1

Caption: Suggested anticancer molecular mechanisms of bromelain. It induces () cytotoxicity and reduces () cancer cell proliferation primarily by (I) modulating the expression of genes crucial for cell differentiation and proliferation via the mitogen-activated protein kinase (MAPK) signaling pathway, extracellular signal-related kinase (ERK), nuclear factor-kappa B (NF-κB), c-Jun N-terminal kinase (JNK), serine/threonine protein kinase (Akt), microtubule-associated protein B-light chain 3 (LC3), and p38; (II) inducing cell death by apoptosis/autophagy via Bcl-2-associated X (BAX), B-cell lymphoma 2 (Bcl-2), caspases-3 and -9, reactive oxygen species (ROS), p53, LC3, and BECLIN 1; (III) blocking () the cell cycle by inhibiting cyclins B and E through the activation of p21; (IV) having an immunomodulatory effect by reducing the production of IL-1β, IL-2, IL-6 (interleukin), interferon-gamma (IFN-γ), and tumor necrosis factor (TNF-α) by stimulating T helper cells (LyTh), and via the proteolytic cleavage of clusters of differentiation 44 (CD44) and CD45RA; and (V) reducing inflammation by influencing cycloox-ygenase-2 (COX-2). Created with BioRender.com. https://app.biorender.com/illustrations/6613c5688fba6222e90aa178 (accessed on 10 April 2024)
